Curated chemical-gene interactions, Comparative Toxicogenomics Database
Organism: Bos taurus

The compound results in increased methylation of protein:
- INS (PMID 10981816)

Compound: methyl iodide (MeSH C014055)
